Organism: Solanum lycopersicum (Tomato) (Lycopersicon esculentum)

Member: Glutamate-1-semialdehyde 2,1-aminomutase, chloroplastic, UniProt Q40147, EC 5.4.3.8
  (S)-4-amino-5-oxopentanoate = 5-aminolevulinate [RHEA:14265]
  Cofactors: pyridoxal 5'-phosphate
  Location: Plastid, chloroplast

Pathway: chlorophyll biosynthesis (porphyrin-containing compound metabolism) in Solanum lycopersicum (Tomato) (Lycopersicon esculentum).
